Pathway figure: BAK1: a central node in plant immunity targeted by pathogen effectors and guardian proteins
Paper: Mastering the balance: BAK1’s dual roles in steering plant growth and immunity. Yujun Wu, et al. Hortic Res. 2025 Nov;12(11). PMC12574541, F2
Possible Homo sapiens genes, matched automatically to the figure's text: BAK1

Caption: BAK1: a central node in plant immunity targeted by pathogen effectors and guardian proteins. BAK1 is targeted by pathogen-derived effector proteins such as AvrPtoB, HopF2, HopB1 and PsTry1, which have evolved to undermine BAK1’s function to suppressing plant immune responses. By disrupting BAK1, these effectors facilitate pathogen invasion by impairing the plant’s own defense mechanisms. Concurrently, guardian proteins such as ADR1, CHS1, and BTL2 play a pivotal role in activating plant immunity. They monitor the integrity of BAK1 to maintain immune homeostasis and trigger NLR-mediated cell death in response to pathogen attacks, thereby reinforcing the plant’s defenses. BAK1 serves as a shared signaling component in both PRR-mediated and NLR-mediated signaling pathways, highlighting the complex interplay between these two cascades. Its dual role is essential for the integration of plant immune responses and for preserving plant health under the stress of pathogen pressure
